Reaction: H2O + CTP <-> Phosphate + CDP (SABIO-RK)

Bamboo mosaic virus: RNA helicase (EC 3.6.4.13), O37174. Source: Mutational analysis of a helicase motif-based RNA 5'-triphosphatase/NTPase from bamboo mosaic virus (PMID 17585982).
  CTP + H2O => Phosphate + CDP; cofactor Mg2+; rate law Michaelis-Menten; recombinant; pH 7.5, 20 °C; concentration(CTP) 0.0001 to 0.003 M, concentration(Mg2+) 0.005 M, concentration(unknown compound) 1e-08 M, kcat 30 s^-1, kcat/Km(CTP) 9e-08 M s^-1, Km(CTP) 0.00033 M
Escherichia coli: Phosphoric monoester hydrolases (EC 3.1.3), cca (P06961). Source: The HD domain of the Escherichia coli tRNA nucleotidyltransferase has 2',3'-cyclic phosphodiesterase, 2'-nucleotidase, and phosphatase activities (PMID 15210699).
  CTP + H2O => Phosphate + CDP; activated by Ni2+; rate law Michaelis-Menten; recombinant; pH 7.5, 37 °C; Km(CTP) 0.00013 ± 1e-05 M, concentration(CTP) 0.0001 to 0.01 M, Vmax 6.717e-05 ± 3.333e-06 mol s^-1 g^-1, kcat 3.36 ± 0.17 s^-1, kcat/Km(CTP) 2.59e+04 M^-1 s^-1, concentration(Ni2+) 0.0006 M
Escherichia coli: Metalloendopeptidases (EC 3.4.24), ftsH (P0AAI3). Source: Coupled kinetics of ATP and peptide hydrolysis by Escherichia coli FtsH protease (PMID 12962509).
  CTP + H2O => CDP + Phosphate; rate law Michaelis-Menten; recombinant; pH 8, 37 °C; Km(CTP) 0.000104 ± 1e-05 M, kcat/Km(CTP) 3000 M^-1 s^-1, concentration(unknown compound) 2e-07 M, kcat 0.3167 ± 0.01667 s^-1, concentration(CTP) 0 to 0.0002 M
Escherichia coli: In phosphorous-containing anhydrides (EC 3.6.1), rsgA (P39286). Source: YjeQ, an essential, conserved, uncharacterized protein from Escherichia coli, is an unusual GTPase with circularly permuted G-motifs and marked burst kinetics (PMID 12220175).
  H2O + CTP => Phosphate + CDP; rate law Michaelis-Menten; recombinant; pH 7.5, 23 °C; kcat/Km(CTP) 0.2 M^-1 s^-1, Km(CTP) 0.0024 ± 0.0009 M, kcat 0.0005833 ± 8.333e-05 s^-1, concentration(unknown compound) 1e-06 M, concentration(CTP) 1e-05 to 0.005 M
Homo sapiens: acid phosphatase (EC 3.1.3.2), ACP5 (P13686). Source: Purification and characterization of a tartrate-resistant acid phosphatase from human osteoclastomas (PMID 2775236).
  CTP + H2O => Phosphate + CDP; tissue osteoclastoma cell; rate law Michaelis-Menten; pH 5.7, 25 °C; concentration(unknown compound) 0.00025 to 0.004 M, kcat 93 s^-1, kcat/Km(CTP) 248 M^-1 s^-1, concentration(CTP) 0.00025 to 0.004 M, Km(CTP) 0.000377 M
Homo sapiens: nucleoside-triphosphatase (EC 3.6.1.15), NTPCR (Q9BSD7). Source: NMR structure and functional characterization of a human cancer-related nucleoside triphosphatase (PMID 17291528).
  CTP + H2O => CDP + Phosphate; rate law Michaelis-Menten; recombinant; pH 7, 25 °C; Km(CTP) 6e-06 ± 1e-06 M, kcat/Km(CTP) 1100 ± 200 M^-1 s^-1, concentration(CTP) 8e-06 to 0.00015 M, kcat 0.0073 ± 0.0002 s^-1, concentration(unknown compound) 5e-06 M
Methanocaldococcus jannaschii: adenosinetriphosphatase (EC 3.6.1.3), pan (Q58576). Source: Biochemical and physical properties of the Methanococcus jannaschii 20S proteasome and PAN, a homolog of the ATPase (Rpt) subunits of the eucaryal 26S proteasome (PMID 10692374).
  CTP + H2O => CDP + Phosphate; rate law Michaelis-Menten; recombinant; pH 8, 80 °C; concentration(CTP) 5e-05 to 0.001 M, Km(CTP) 0.000307 M, Vmax 9.667e-05 mol s^-1 g^-1
  H2O + CTP => CDP + Phosphate
Musa acuminata: acid phosphatase (EC 3.1.3.2). Source: Purification and characterization of banana fruit acid phosphatase (PMID 11800388).
  CTP + H2O => Phosphate + CDP; tissue fruit; rate law Michaelis-Menten; pH 5.8, 45 °C; specific enz. activity 8.333e-08 to 3.333e-07 katal l^-1, Vmax/Km(CTP) 3.45 katal M^-1 g^-1, Vmax 0.006817 katal g^-1, Km(CTP) 0.00198 M
SARS coronavirus: nucleoside-triphosphatase (EC 3.6.1.15). Source: The severe acute respiratory syndrome (SARS) coronavirus NTPase/helicase belongs to a distinct class of 5` to 3` viral helicases (PMID 12917423).
  CTP + H2O => CDP + Phosphate; rate law Michaelis-Menten; recombinant; pH 6.6, 25 °C; Km(CTP) 0.00047 M, kcat 13.9 s^-1, concentration(unknown compound) 8e-09 M, concentration(CTP) 0 to 0.003 M, kcat/Km(CTP) 2.96e+04 M^-1 s^-1